iIS312: Glycolysis/Gluconeogenesis
Organism: Trypanosoma cruzi Dm28c
29 reactions and 30 genes.

- ATP C10H12N5O13P3 + Phosphate + Pyruvate ⇌ AMP C10H12N5O7P + H+ + Phosphoenolpyruvate + Diphosphate in the peroxisome/glyoxysome. Pyruvate,phosphatedikinase.,glycosome, encoded by TCDM_00696.
- ATP C10H12N5O13P3 + Oxaloacetate ⇌ ADP C10H12N5O10P2 + CO2 + Phosphoenolpyruvate in the peroxisome/glyoxysome. Phosphoenolpyruvatecarboxykinase,atp, encoded by TCDM_05454.
- A DASH D DASH glucose c + ATP C10H12N5O13P3 → ADP C10H12N5O10P2 + Alpha-D-glucose 6 phosphate + H+ in the cytosol. Hexokinase(D-glucose:ATP), encoded by TCDM_04644.
- Alpha-D-glucose 6 phosphate ⇌ D-Fructose 6-phosphate in the cytosol. Glucose-6-phosphateisomerase,glycosome, encoded by TCDM_05039.
- Beta D glucose 6 phosphate C6H11O9P ⇌ D-Fructose 6-phosphate in the cytosol. Glucose 6 phosphate isomerase (EC 5.3.1.9), encoded by TCDM_05039.
- Alpha-D-glucose 6 phosphate ⇌ Beta D glucose 6 phosphate C6H11O9P in the cytosol. Glucose-6-phosphate isomerase (EC 5.3.1.9, 5.1.3.15), encoded by TCDM_05039.
- D-Fructose 1,6-bisphosphate + H2O → D-Fructose 6-phosphate + Phosphate in the cytosol. Fructose-bisphosphatase (EC 3.1.3.11), encoded by TCDM_05648.
- Fumarate + H2O ⇌ L-Malate in the peroxisome/glyoxysome. Fumarase,glycosome, encoded by TCDM_00874.
- L-Malate + NAD+ ⇌ H+ + NADH + Oxaloacetate in the peroxisome/glyoxysome. Malate dehydrogenase  peroxisomal (EC 1.1.1.37, 1.1.1.299), encoded by TCDM_04026 or TCDM_10378.
- ATP C10H12N5O13P3 + Glycerol ⇌ ADP C10H12N5O10P2 + Glycerol 3-phosphate + H+ in the peroxisome/glyoxysome. Glycerolkinase(reversible),glycosome, encoded by TCDM_00189.
- D-Glycerate 2-phosphate ⇌ H2O + Phosphoenolpyruvate in the cytosol. Enolase (EC 4.2.1.11), encoded by TCDM_02738 or TCDM_04067.
- ADP C10H12N5O10P2 + H+ + Phosphoenolpyruvate → ATP C10H12N5O13P3 + Pyruvate in the cytosol. Pyruvate kinase (EC 2.7.1.40), encoded by TCDM_00417.
- Fumarate + H2O ⇌ L-Malate in the cytosol. Fumarase (EC 4.2.1.2), encoded by TCDM_00874.
- Fumarate + H+ + NADH ⇌ NAD+ + Succinate in the peroxisome/glyoxysome. Fumaratereductase,nad,glycosome, encoded by TCDM_07892.
- D-Glycerate 2-phosphate ⇌ 3-Phospho-D-glycerate in the cytosol. Phosphoglycerate mutase (EC 5.4.2.1, 5.4.2.11, 5.4.2.12), encoded by TCDM_02244 or TCDM_09487 or TCDM_05955.
- 3-Phospho-D-glycerate + ATP C10H12N5O13P3 ⇌ 3-Phospho-D-glyceroyl phosphate + ADP C10H12N5O10P2 in the cytosol. Phosphoglycerate kinase (EC 2.7.2.3), encoded by TCDM_02085 or TCDM_04469.
- FAD [mitochondria] + Glycerol 3-phosphate [cytosol] → Dihydroxyacetone phosphate [cytosol] + FADH2 [mitochondria]. Glycerol-3-phosphate dehydrogenase (FAD), mitochondrial (EC 1.1.99.5), encoded by TCDM_01026.
- Alpha-D-glucose 6 phosphate ⇌ Beta D glucose 6 phosphate C6H11O9P in the peroxisome/glyoxysome. Glucose-6-phosphateisomerase,glycosome, encoded by TCDM_05039.
- Beta D glucose 6 phosphate C6H11O9P ⇌ D-Fructose 6-phosphate in the peroxisome/glyoxysome. Glucose-6-phosphateisomerase,glycosome, encoded by TCDM_05039.
- ATP C10H12N5O13P3 + D-Fructose 6-phosphate → ADP C10H12N5O10P2 + D-Fructose 1,6-bisphosphate + H+ in the peroxisome/glyoxysome. Phosphofructokinase,glycosome, encoded by TCDM_00278.
- D-Fructose 1,6-bisphosphate + H2O → D-Fructose 6-phosphate + Phosphate in the peroxisome/glyoxysome. Fructosebisphosphatase,glycosomal, encoded by TCDM_05648.
- Alpha-D-glucose 6 phosphate ⇌ D-Fructose 6-phosphate in the peroxisome/glyoxysome. Glucose-6-phosphateisomerase,glycosome, encoded by TCDM_05039.
- D-Fructose 1,6-bisphosphate ⇌ Dihydroxyacetone phosphate + Glyceraldehyde 3-phosphate in the peroxisome/glyoxysome. Fructose-bisphosphatealdolase,glycosome, encoded by TCDM_01107.
- Dihydroxyacetone phosphate + H+ + NADH → Glycerol 3-phosphate + NAD+ in the peroxisome/glyoxysome. Sn-Glycerol-3-phosphate:NAD+ 2-oxidoreductase Glycerophospholipid metabolism EC:1.1.1.8 (EC 1.1.1.94), encoded by TCDM_07435.
- Dihydroxyacetone phosphate ⇌ Glyceraldehyde 3-phosphate in the peroxisome/glyoxysome. Triose-phosphateisomerase,glycosome, encoded by TCDM_00802.
- Glyceraldehyde 3-phosphate + NAD+ + Phosphate ⇌ 3-Phospho-D-glyceroyl phosphate + H+ + NADH in the peroxisome/glyoxysome. Glyceraldehyde-3-phosphatedehydrogenase,glycosome, encoded by TCDM_02134 or TCDM_07514 or TCDM_12034 or TCDM_13011.
- 3-Phospho-D-glyceroyl phosphate + ADP C10H12N5O10P2 ⇌ 3-Phospho-D-glycerate + ATP C10H12N5O13P3 in the peroxisome/glyoxysome. Phosphoglyceratekinase, encoded by TCDM_14526.
- A DASH D DASH glucose c ⇌ B DASH D DASH glucose c in the peroxisome/glyoxysome. Aldose1epimerase-likeprotein, encoded by TCDM_08335.
- ATP C10H12N5O13P3 + B DASH D DASH glucose c → ADP C10H12N5O10P2 + Beta D glucose 6 phosphate C6H11O9P + H+ in the peroxisome/glyoxysome. Glucokinase, encoded by TCDM_06590.

Genes: TCDM_00696, TCDM_07435, TCDM_04644, TCDM_05648, TCDM_00874, TCDM_00189, TCDM_02738, TCDM_04067, TCDM_02134, TCDM_07514, TCDM_12034, TCDM_13011, TCDM_05039, TCDM_00417, TCDM_04026, TCDM_10378, TCDM_00278, TCDM_05454, TCDM_00802, TCDM_14526, TCDM_01107, TCDM_07892, TCDM_06590, TCDM_02244, TCDM_09487, TCDM_05955, TCDM_02085, TCDM_04469, TCDM_01026, TCDM_08335